MNXR161638: Phospholipid: diacylglycerol acyltransferase (14:0/20:5(5Z,8Z,11Z,14Z,17Z)/20:5(5Z,8Z,11Z,14Z,17Z))

Reaction: 1,2-Diacyl-sn-glycerol(14:0/20:5(5Z,8Z,11Z,14Z,17Z)) + Phosphatidylethanolamine(18:0/20:5(5Z,8Z,11Z,14Z,17Z)) = Triacylglycerol (14:0/20:5(5Z,8Z,11Z,14Z,17Z)/20:5(5Z,8Z,11Z,14Z,17Z)) + 1-octadecanoyl-sn-glycero-3-phosphoethanolamine
Not balanced or not checked.

The same reaction in each source database:
- BiGG PLDAGAT_MYRS_EPA_EPA_PE_12_c (Phospholipid: diacylglycerol acyltransferase (14:0/20:5(5Z,8Z,11Z,14Z,17Z)/20:5(5Z,8Z,11Z,14Z,17Z))): 1-Acyl-sn-glycero-3-phosphoethanolamine (n-C18:0) + Triacylglycerol (14:0/20:5(5Z,8Z,11Z,14Z,17Z)/20:5(5Z,8Z,11Z,14Z,17Z)) = 1,2-Diacyl-sn-glycerol(14:0/20:5(5Z,8Z,11Z,14Z,17Z)) + Phosphatidylethanolamine(18:0/20:5(5Z,8Z,11Z,14Z,17Z))
